Organism: Drosophila melanogaster
Source: FlyPhoneDB

Ligand -> receptor pairs (+ joins subunits):
Actbeta -> babo
daw -> babo
dpp -> babo
gbb -> babo
myo -> babo
mav -> babo
daw -> put
dpp -> put
gbb -> put
scw -> put
dpp -> sax
gbb -> sax
scw -> sax
Actbeta -> tkv
daw -> tkv
dpp -> tkv
gbb -> tkv
myo -> tkv
scw -> tkv
Actbeta -> put
myo -> wit
gbb -> wit
myo -> put
mav -> put
mav -> sax
mav -> tkv
mav -> wit
daw -> wit
Actbeta -> wit
scw -> wit
dpp -> wit

Ligand-side genes: Actbeta (Inhibin beta chain); daw (Protein dawdle); dpp (Protein decapentaplegic); gbb (Protein 60A); mav; myo; scw (Protein screw)
Receptor genes: babo (Receptor protein serine/threonine kinase babo); put (Receptor protein serine/threonine kinase put); sax; tkv; wit

Signalling family: TGF beta signaling pathway